# Levcromakalim (USAN/INN)
KEGG drug D02385
Also called: Lemakalim

## Properties
Formula: C16H18N2O3
Exact mass: 286.1317
Mol weight: 286.33

## Efficacy
Antiasthmatic, Antihypertensive

## Targets
ABCC8(SUR1)/KCNJ11(KIR6.2)
ABCC9(SUR2)/KCNJ11(KIR6.2)

## Pathways of the targets
ABC transporters (hsa02010)

## Class
Cardiovascular agent
DG01583  ATP-sensitive potassium channel opener

## Classification
Drug groups > Cardiovascular agent > DG01583  ATP-sensitive potassium channel opener
Target-based classification of drugs > Transporters > ABC transporters > ABCC subfamily > ABCC8(SUR1)/KCNJ11(KIR6.2)
Target-based classification of drugs > Transporters > ABC transporters > ABCC subfamily > ABCC9(SUR2)/KCNJ11(KIR6.2)

## Comment
Same as: C11697

## Cross-references
CAS: 94535-50-9
PubChem: 7849444
PDB-CCD: ETJ[PDBj]
LigandBox: D02385
NIKKAJI: J257.580I
